Pathway: dTMP biosynthesis via salvage pathway
Organism: Shewanella piezotolerans (strain WP3 / JCM 13877)

Class: Pyrimidine metabolism

Sub-pathway: dTMP from thymine
Step 1 of 2: Thymidine phosphorylase, gene deoA (swp_1230), UniProt B8CKI5, EC 2.4.2.4
  thymidine + phosphate = 2-deoxy-alpha-D-ribose 1-phosphate + thymine [RHEA:16037]
  Function: The enzymes which catalyze the reversible phosphorolysis of pyrimidine nucleosides are involved in the degradation of these compounds and in their utilization as carbon and energy sources, or in the rescue of pyrimidine bases for nucleotide synthesis.
  Evidence for the pathway: by sequence model
